The roles of CARM1 and coactivator methylation in DNA damage signaling pathway
Roles of protein arginine methylation in DNA damage signaling pathways. Young-Ho Lee, et al. Cell Cycle. 2011 May 1;10(9):1343-1344. PMC3117038, Figure 1

The roles of CARM1 and coactivator methylation in DNA damage signaling pathway. DNA damage activates ATM kinase and promotes the activity of tumor suppressors p53 and BRCA1. CARM1 methylates coactivator p300 and histones and induces coactivator complex formation with BRCA1 and other BRCT domain proteins for expression of p21, Gadd45 and other CDKIs. This leads to cell cycle arrest and DNA damage repair in response to genotoxic stress. CARM1, p300 and BRCA1 are not required for expression of genes involved in the apoptosis branch of the DNA damage response pathway. CARM1 may be an essential factor inducing cell cycle arrest and cell survival rather than apoptosis in the DNA damage signaling pathway.

Automatic matches of the figure's words to Homo sapiens gene names (unchecked): ATM, BRCA1, CARM1, BAX
